EC 2.3.2.23: E2 ubiquitin-conjugating enzyme (BRENDA) (part 5 of 5)
Reaction: S-ubiquitinyl-[E1 ubiquitin-activating enzyme]-L-cysteine + [E2 ubiquitin-conjugating enzyme]-L-cysteine = [E1 ubiquitin-activating enzyme]-L-cysteine + S-ubiquitinyl-[E2 ubiquitin-conjugating enzyme]-L-cysteine

Protein in Saccharomyces cerevisiae: UBC9 (P50623) (isoform UBC9) [Wang 2010]; UBC7 (Q02159) [Cohen 2015]; PEX4 (P29340) [Williams 2013]; studied in [Imura 2015]; RAD6 (P06104) [Shukla 2023]
Natural substrates and products in Saccharomyces cerevisiae: S-ubiquitinyl-[E1 ubiquitin-activating enzyme]-L-cysteine + [E2 ubiquitin-conjugating enzyme]-L-cysteine -> [E1 ubiquitin-activating enzyme]-L-cysteine + S-ubiquitinyl-[E2 ubiquitin-conjugating enzyme]-L-cysteine [Imura 2015]
Function in Saccharomyces cerevisiae: physiological function (residues within helix alpha2 of Ubc7 that interact with donor ubiquitin are essential for polyubiquitin conjugation by Ubc7 and its cognate E3 enzymes. Mutagenesis of these residues inhibits the in vitro activity of Ubc7 by preventing the conjugation of donor ubiquitin to the acceptor. Ubiquitin chain formation by mutant Ubc7 is restored selectively by the E3 enzyme Hrd1 RING domain but not by the E3 enzyme Doa10 RING domain. alpha2 Helix mutations selectively impair the in vivo degradation of Doa10 substrates but have no apparent effect on the degradation of Hrd1 substrates) [Cohen 2015]; malfunction (knockdown of enzyme expression in decreases tombusvirus accumulation and reduces symptom severity) [Imura 2015]; physiological function (the enzyme is critical for tombvirus replication and is involved in promoting the subversion of Vps23p and Vps4p ESCRT proteins for viral replicase complex assembly) [Imura 2015]; Rad6 and the non-RING domain N-terminal region of Bre1 form an asymmetric homodimer of Bre1 contacting a conserved loop on the Rad6 backside, distant from the Rad6 catalytic site. Mutations that impair telomeric silencing are located at the contact site, which is important for for the Rad6-Bre1 interaction, chromatin-binding dynamics, H2Bub1 formation and gene expression. The non-RING N-terminal region of Bre1 is sufficient to confer nucleosome binding ability to Rad6 in vitro [Shukla 2023]
Post-translational modification in Saccharomyces cerevisiae: isoform Pex4 can form a disulfide bond between the cysteine residues at positions 105 and 146. Mutating the disulfide forming cysteine residues to serines does not disturb the secondary structure of the protein but does reduce the in vitro activity of Pex4. Structure of mutant C105S/C146S in complex with the soluble domain of peroxisomal membrane protein Pex22 shows a narrowing of the active site cleft, caused by loss of the disulfide bond. This modification of the active site microenvironment is likely to restrict access of ubiquitin to the active site cysteine, modulating Pex4 activity [Williams 2013]
Variants in Saccharomyces cerevisiae: K118R (residue Lys118 is required for Ubc7 activity. Mutant is very poor in assembly of polyubiquitin chains. Lys118 is both essential and sufficient for Doa10-mediated degradation of substrates) [Cohen 2015]; C105S/C146S (mutation of the residues forming an intramolecular disulfide bond. Mutation does not disturb the secondary structure of the protein but does reduce the in vitro activity of isoform Pex4) [Williams 2013]; D45K (mutation strongly reduces Bre1 binding, causes severe in vivo reduction in H2Bub1 and a telomeric silencing defect) [Shukla 2023]; E49K (interaction interface mutant, protein does not associate with Bre1. Steady-state levels ofH2Bub1 andH3K4me3 are reduced in mutant strains) [Shukla 2023]; G42A (mutation increases Rad6-Bre1 interaction and leads to a decrease in H2Bub1 levels) [Shukla 2023]; P43L (interaction interface mutant, binds Bre1 5fold more tightly than native Rad6 in vitro, shows reduced chromatin association of Bre1 and reduced levels of H2Bub1 in vivo) [Shukla 2023]; P43L/E49K (interaction interface mutant, protein does not associate with Bre1) [Shukla 2023]; T46A (mutation increases Rad6-Bre1 interaction and leads to a decrease in H2Bub1 levels) [Shukla 2023]
Crystal structure in Saccharomyces cerevisiae: crystal structures of the C-terminal ubiquitin fold domain from yeast Uba2 alone and in complex with E2 enzyme Ubc9. Uba2 undergoes remarkable conformational changes during the reaction. The structure of the Uba2 domain-Ubc9 complex reveals interactions unique to Sumo E1 and E2. Comparison with a previous Ubc9-E3 complex structure demonstrates overlap between Uba2 and E3 binding sites on Ubc9, indicating that loading with Sumo and E3-catalyzed transfer to substrates are strictly separate steps [Wang 2010]; mutant C105S/C146S in complex with the soluble domain of peroxisomal membrane protein Pex22. Structure shows a narrowing of the active site cleft, caused by loss of the disulfide bond [Williams 2013]; structure of Rad6 and the non-RING domain N-terminal region of Bre1 shows an asymmetric homodimer of Bre1 contacting a conserved loop on the Rad6 backside [Shukla 2023]
Names used in Saccharomyces cerevisiae: SUMO-conjugating enzyme UBC9 [Wang 2010]; UBC7 [Cohen 2015]; Pex4 [Williams 2013]; Rad6p [Imura 2015]; Rad6 [Shukla 2023]

Protein in Cyclocybe aegerita: medicinal mushroom, basidiomycetes [Li 2013]; studied in [Qi 2015]
Natural substrates and products in Cyclocybe aegerita: S-ubiquitinyl-[E1 ubiquitin-activating enzyme]-L-cysteine + [E2 ubiquitin-conjugating enzyme]-L-cysteine -> [E1 ubiquitin-activating enzyme]-L-cysteine + S-ubiquitinyl-[E2 ubiquitin-conjugating enzyme]-L-cysteine [Qi 2015]
Function in Cyclocybe aegerita: physiological function (ubiquitination is involved in myriad cell and disease pathways. The ubiquitin-conjugating E2 is the central player in the ubiquitin-transfer pathway) [Li 2013]
Post-translational modification in Cyclocybe aegerita: ubiquitination is involved in myriad cell and disease pathways. The ubiquitin-conjugating E2 is the central player in the ubiquitin-transfer pathway [Li 2013]
Subunits in Cyclocybe aegerita: dimer (2 * 18000, single band on SDS-PAGE, indicating a dimeric form. Gel filtration results in an estimated molecular weight of 42 kDa) [Li 2013]; homodimer (2 * 18400, SDS-PAGE) [Qi 2015]
Molecular weight in Cyclocybe aegerita: 18000 Da (2 * 18000, single band on SDS-PAGE, indicating a dimeric form. Gel filtration results in an estimated molecular weight of 42 kDa) [Li 2013]; 42000 Da (gel filtration results in an estimated molecular weight of 42 kDa) [Li 2013]; 18400 Da (2 * 18400, SDS-PAGE) [Qi 2015]
Crystal structure in Cyclocybe aegerita: recombinant enzyme, N-terminally His-tagged, subcloned in Escherichia coli BL21(DE2), via pET28 vector, purified using Ni-NTA column and HiLoad 16/60 Superdex 75 gel filtration column, diffracted X-rays to 1.7 A. The crystal belongs to space group C2 [Li 2013]; using 20% (w/v) PEG 3350, 0.2 M sodium acetate, and 0.1 M Bis-Tris, pH 6.5 [Qi 2015]
Cloning in Cyclocybe aegerita: subcloned in Escherichia coli BL21(DE2), via pET28 vector, N-terminally His-tagged [Li 2013]
Purification in Cyclocybe aegerita: recombinant enzyme, N-terminally His-tagged, subcloned in Escherichia coli BL21(DE2), via pET28 vector, purified using Ni-NTA column and HiLoad 16/60 Superdex 75 gel filtration column, purity 95% after two steps [Li 2013]; Ni-NTA column chromatography and Superdex 75 gel filtration [Qi 2015]
Application in Cyclocybe aegerita: drug development (UbcA1 shows antitumor properties, a potential anticancer drug candidate) [Li 2013]
Names used in Cyclocybe aegerita: UbcA1 [Li 2013, Qi 2015]; ubiquitin-conjugating enzyme E2 [Li 2013, Qi 2015]

Protein in Caenorhabditis elegans: ubc-18 (Q21633) [Wang 2013]; studied in [Jiao 2024]
Substrates and products in Caenorhabditis elegans: HECT-E3 ligase ETC-1 ubiquitylates securin IFY-1 and cyclin B1 in the presence of the E2 enzyme UBC-18 [Wang 2013]
Function in Caenorhabditis elegans: physiological function (HECT-E3 ligase ETC-1 ubiquitylates securin IFY-1 and cyclin B1 in the presence of the E2 enzyme UBC-18, which functions in pharyngeal development. UBC-18 plays a distinct role together with ETC-1 in regulating the cytoplasmic level of IFY-1 during meiosis) [Wang 2013]; physiological function (Ubc-20 is the major enzyme responsible for generating diubiquitinated histone H2B. Loss of Ubc-20 restores wild-type patterns of H3K27me3 oncogenic histone mutation) [Jiao 2024]
Application in Caenorhabditis elegans: medicine (Ubc-20 is the major enzyme responsible for generating diubiquitinated histone H2B. Loss of Ubc-20 restores wild-type patterns of H3K27me3 oncogenic histone mutation) [Jiao 2024]
Names used in Caenorhabditis elegans: Ubc-18 [Wang 2013]; CELE_F40G9.3 [Jiao 2024]; F40G9.3 [Jiao 2024]; Ubc-20 [Jiao 2024]

Protein in Vitis vinifera: studied in [Gao 2017]
Function in Vitis vinifera: evolution (the enzyme belongs to the E2 gene family, phylogenetic analysis of VvUBC family, 43 VvUBC members can be classified into five groups, expression pattern of VvUBCs in different genotypes, detailed overview. Chromosome localization and gene duplication analysis of VvUBCs) [Gao 2017]; physiological function (involvement of ubiquitin-conjugating enzyme (UBC) in ripening process and response to cold and heat stress of Vitis vinifera) [Gao 2017]
Expression in Vitis vinifera: expression analysis of response of Vitis vinifera ubiquitin-conjugating enzymes (VvUBCs) to different abiotic stresses, in response to cold and heat, some enzymes are upreguated, while some are downregulated, overview. Salt or water-deficit stress do not cause remarkable changes during 16 days in cv. Cabernet Sauvignon [Gao 2017]
Source tissue in Vitis vinifera: fruit (thirty-seven out of 43 VvUBC genes are expressed in berries) [Gao 2017]; expression of numerous VvUBCs show significant changes during grapevine development. Expression pattern of VvUBCs in different genotypes, transcriptome analysis, overview [Gao 2017]
Cloning in Vitis vinifera: chromosome localization and gene duplication analysis of VvUBCs, phylogenetic analysis, transcriptome analysis, detailed overview [Gao 2017]
Names used in Vitis vinifera: UBC E2 [Gao 2017]; ubiquitin-conjugating enzyme [Gao 2017]; VvUBC [Gao 2017]

Protein in Solanum lycopersicum: LOC101266615 (K4DHV2), LOC543683 (K4BN65), LOC101248401 (K4C741) [Wang 2025]
Function in Solanum lycopersicum: physiological function (UBC32 interacts with ERAD-related E3 ubiquitin ligases HRD1A, HRD1B and the adapter proxadtein HRD3A and is involved in host immunity) [Wang 2025]; physiological function (UBC33 interacts with ERAD-related E3 ubiquitin ligases HRD1A, HRD1B and the adapter protein HRD3A and is involved in host immunity) [Wang 2025]; physiological function (UBC34 interacts with ERAD-related E3 ubiquitin ligases HRD1A, HRD1B and the adapter protein HRD3A and is involved in host immunity) [Wang 2025]
Localisation in Solanum lycopersicum: endoplasmic reticulum [Wang 2025]
Names used in Solanum lycopersicum: LOC101266615 [Wang 2025]; UBC32 [Wang 2025]; UBC33 [Wang 2025]; UBC34 [Wang 2025]

Protein in Echinococcus granulosus: A0A5C1ZXC4, EGR_05250 (U6JN29) [Du 2024]
Function in Echinococcus granulosus: physiological function (both isoforms E2D2 and E2N promote the expression of fibrogenic genes when added to TGFbeta1-induced LX-2 cells and promote the proliferation and migration of TGFbeta1-induced LX-2 cells) [Du 2024]
Localisation in Echinococcus granulosus: extracellular (both isoforms E2D2 and E2N are secreted to the hydatid fluid and cystic echinococcosis-infected sheep liver tissues via a non-classical secretory pathway) [Du 2024]
Source tissue in Echinococcus granulosus: cyst (wide distribution in the germinal layer of the fertile cysts) [Du 2024]; protoscolex [Du 2024]
Subunits in Echinococcus granulosus: x * 16000, calculated from sequence [Du 2024]
pI in Echinococcus granulosus: 6.4 (calculated from sequence) [Du 2024]
Names used in Echinococcus granulosus: E2D2 [Du 2024]; E2N [Du 2024]

Protein in Vigna radiata: D2D3G0 [Chung 2013]
Function in Vigna radiata: physiological function (isoform UBC1 can partially complement the function of the yeast UBC4 and UBC5 genes. UBC1 overexpressing Vigna radiata plants display highly sensitive responses to abscisic acid and osmotic stress during germination, enhanced abscisc acid- or salt-induced stomatal closing, and increased drought stress tolerance. The expression levels of a number of key abscisic acid signaling genes are increased in overexpressing plants. Protein UBC1 interacts with a C3HC4-type RING E3 ligase named VBP1, i.e. VrUBC1 Binding Partner 1) [Chung 2013]
Expression in Vigna radiata: isoform Ubc1 expression is not induced by low temperature or wounding [Chung 2013]; up-regulated (isoform UBC1 mRNA expression is induced by either dehydration, high salinity or by the exogenous abscisic acid) [Chung 2013]
Subunits in Vigna radiata: x * 16500, calculated [Chung 2013]
Molecular weight in Vigna radiata: 16500 Da (x * 16500, calculated) [Chung 2013]
Names used in Vigna radiata: Ubc1 [Chung 2013]; ubiquitin-conjugating enzyme E2 [Chung 2013]

Protein in Ciona intestinalis: studied in [Yokota 2010]
Substrates and products in Ciona intestinalis: [ubiquitin-activating protein E1]-S-ubiquitinyl-L-cysteine + [ubiquitin-carrier-protein Ube2r]-L-cysteine -> [ubiquitin-activating protein E1]-L-cysteine + [ubiquitin-carrier-protein Ube2r]-S-ubiquitinyl-L-cysteine (product: enzyme is capable of forming a thiolester bond with ubiquitin) [Yokota 2010]
Source tissue in Ciona intestinalis: testis (exclusively expressed in the testis, mainly in the germ cells during the late stage of spermatogenesis, and is localized in the sperm head and tail) [Yokota 2010]
Subunits in Ciona intestinalis: x * 30000, SDS-PAGE [Yokota 2010]
Molecular weight in Ciona intestinalis: 30000 Da (x * 30000, SDS-PAGE) [Yokota 2010]
Names used in Ciona intestinalis: Ci0100152677 [Yokota 2010]; Ube2r [Yokota 2010]

Protein in Volvariella volvacea: studied in [Gong 2016]
Natural substrates and products in Volvariella volvacea: S-ubiquitinyl-[E1 ubiquitin-activating enzyme]-L-cysteine + [E2 ubiquitin-conjugating enzyme]-L-cysteine -> [E1 ubiquitin-activating enzyme]-L-cysteine + S-ubiquitinyl-[E2 ubiquitin-conjugating enzyme]-L-cysteine [Gong 2016]
Function in Volvariella volvacea: physiological function (the enzyme is correlated with the cryogenic autolysis of Volvariella volvacea) [Gong 2016]
Expression in Volvariella volvacea: up-regulated (the expression of the enzyme is significantly up-regulated after cold-treatment at 4°C lasting for 4, 6, and 8 h) [Gong 2016]
Source tissue in Volvariella volvacea: mycelium [Gong 2016]
Names used in Volvariella volvacea: Ube2 [Gong 2016]; ubiquitin-conjugating enzyme E2 [Gong 2016]

Protein in Solanum peruvianum: studied in [Esparza-Araiza 2015]
Function in Solanum peruvianum: physiological function (the enzyme plays an important role in the innate immunity of Solanum peruvianum against Clavibacter michiganensis subsp. michiganensis) [Esparza-Araiza 2015]
Source tissue in Solanum peruvianum: leaf [Esparza-Araiza 2015]
Cloning in Solanum peruvianum: a fragment of the enzyme is cloned into a virus-induced genesilencing vector based on the geminivirus tomato mottlevirus [Esparza-Araiza 2015]
Names used in Solanum peruvianum: SCEI [Esparza-Araiza 2015]; SUMO E2 conjugating enzyme [Esparza-Araiza 2015]

Protein in Drosophila melanogaster: eff (P25867) [Hunt 2025]
Function in Drosophila melanogaster: physiological function (UBE2D/eff is required for huntingtin-polyQ degradation. In skeletal muscle, eff protein levels decline with aging, and muscle-specific eff knockdown causes an accelerated buildup in insoluble poly-ubiquitinated proteins and shortens lifespan. UBE2D/eff knockdown reduces the proteolytic activity of the proteasome. UBE2D/eff knockdown in young age reproduces part of the proteomic changes that normally occur in old muscles) [Hunt 2025]
Source tissue in Drosophila melanogaster: retina [Hunt 2025]
Names used in Drosophila melanogaster: eff [Hunt 2025]; effete [Hunt 2025]; UBE2D [Hunt 2025]

Protein in Nicotiana benthamiana: studied in [Unver 2013]
Function in Nicotiana benthamiana: physiological function (silencing of isoform Ubc2 expression by 77% does not affect the level of resistance against avirulent Pto DC3000 strain inoculation. Silencing leads to upregulation of diesease-related genes RAR1 and SGT1 whereas the expression level of HSP90 only slightly increases) [Unver 2013]
Source tissue in Nicotiana benthamiana: leaf [Unver 2013]
Subunits in Nicotiana benthamiana: isoformUbc2 interacts with disease-related protein SGT1 [Unver 2013]
Names used in Nicotiana benthamiana: Ubc2 [Unver 2013]

Protein in Schizosaccharomyces pombe: ubc11 (O00103) [Horikoshi 2013]
Function in Schizosaccharomyces pombe: physiological function (Ubc11 gene encodes one of the two E2 enzymes required for progression through mitosis in fission yeast) [Horikoshi 2013]
Variants in Schizosaccharomyces pombe: P93L (temperature-sensitive mutant in which cell cycle progression is arrested at mitosis. The mutant grows normally at the restrictive temperature when spindle assembly checkpoint is inactivated, suggesting that the arrest is not due to abnormal spindle assembly, but rather due to prolonged activation of spindle assembly checkpoint) [Horikoshi 2013]
Names used in Schizosaccharomyces pombe: Ubc11 [Horikoshi 2013]; ubiquitin-conjugating enzyme E2-20 kDa [Horikoshi 2013]

Protein in Gemmata obscuriglobus / Pirellula staleyi: studied in [Arcas 2013]
Natural substrates and products in Gemmata obscuriglobus / Pirellula staleyi: S-ubiquitinyl-[E1 ubiquitin-activating enzyme]-L-cysteine + [E2 ubiquitin-conjugating enzyme]-L-cysteine -> [E1 ubiquitin-activating enzyme]-L-cysteine + S-ubiquitinyl-[E2 ubiquitin-conjugating enzyme]-L-cysteine [Arcas 2013]
Names used in Gemmata obscuriglobus / Pirellula staleyi: E2-ubiquitin conjugating enzyme [Arcas 2013]; UBE2N [Arcas 2013]; UBE2T [Arcas 2013]

Protein in Danio rerio: ube2d1b (Q6PC58) [Xu 2008]
Crystal structure in Danio rerio: 2.9 A crystal structure of the ubiquitin ligase CHIP U-box domain complexed with UbcH5a. CHIP binds to UbcH5 and Ubc13 through similar specificity determinants located on the long loops and central helix of the CHIP U-box, and on the N-terminal helix and loops L4 and L7 of its cognate E2 enzymes including a key S-P-A motif. The determinants make different relative contributions to the overall interactions between CHIP and the two E2 enzymes. CHIP undergoes auto-ubiquitination by UbcH5 [Xu 2008]
Names used in Danio rerio: UbcH5A [Xu 2008]; ube2d1b [Xu 2008]

Protein in Embryophyta: studied in [Brillada 2023]
Function in Embryophyta: protocol for two-step identification and characterization of physiological E2-E3 pairs. In vivo interacting E2s are identified through bimolecular fluorescence complementation using transient expression in Arabidopsis protoplast. The activity of E2-E3 pairs is analyzed by a synthetic biology approach in which autoubiquitination is reconstituted in bacteria [Brillada 2023]
Application in Embryophyta: analysis (protocol for two-step identification and characterization of physiological E2-E3 pairs. In vivo interacting E2s are identified through bimolecular fluorescence complementation using transient expression in Arabidopsis protoplast. The activity of E2-E3 pairs is analyzed by a synthetic biology approach in which autoubiquitination is reconstituted in bacteria) [Brillada 2023]

Protein in Pirellula staleyi DSM 6068: studied in [Arcas 2013]
Natural substrates and products in Pirellula staleyi DSM 6068: S-ubiquitinyl-[E1 ubiquitin-activating enzyme]-L-cysteine + [E2 ubiquitin-conjugating enzyme]-L-cysteine -> [E1 ubiquitin-activating enzyme]-L-cysteine + S-ubiquitinyl-[E2 ubiquitin-conjugating enzyme]-L-cysteine [Arcas 2013]

Protein in Volvariella volvacea V23: studied in [Gong 2016]
Natural substrates and products in Volvariella volvacea V23: S-ubiquitinyl-[E1 ubiquitin-activating enzyme]-L-cysteine + [E2 ubiquitin-conjugating enzyme]-L-cysteine -> [E1 ubiquitin-activating enzyme]-L-cysteine + S-ubiquitinyl-[E2 ubiquitin-conjugating enzyme]-L-cysteine [Gong 2016]

Protein in Saccharomyces cerevisiae BY4741: studied in [Imura 2015]
Natural substrates and products in Saccharomyces cerevisiae BY4741: S-ubiquitinyl-[E1 ubiquitin-activating enzyme]-L-cysteine + [E2 ubiquitin-conjugating enzyme]-L-cysteine -> [E1 ubiquitin-activating enzyme]-L-cysteine + S-ubiquitinyl-[E2 ubiquitin-conjugating enzyme]-L-cysteine [Imura 2015]

Protein in Schizosaccharomyces pombe 972: ubc11 (O00103) [Horikoshi 2013]

References:
[Xu 2008] Xu, Z.; Kohli, E.; Devlin, K.I.; Bold, M.; Nix, J.C.; Misra, S. Interactions between the quality control ubiquitin ligase CHIP and ubiquitin conjugating enzymes (2008), BMC Struct. Biol., 8, 26.
[Yokota 2010] Yokota, N.; Harada, Y.; Sawada, H. Identification of testis-specific ubiquitin-conjugating enzyme in the ascidian Ciona intestinalis (2010), Mol. Reprod. Dev., 77, 640-647.
[Li 2013] Li, D.F.; Feng, L.; Hou, Y.J.; Liu, W. The expression, purification and crystallization of a ubiquitin-conjugating enzyme E2 from Agrocybe aegerita underscore the impactof His-tag location on recombinant protein properties (2013), Acta Crystallogr. Sect. F, 69, 153-157.
[Unver 2013] Unver, T.; Turktas, M.; Budak, H. In planta evidence for the involvement of a ubiquitin conjugating enzyme (UBI E2 Clade) in negative regulation of disease resistance (2013), Plant Mol. Biol. Rep., 31, 323-334.
[Wang 2010] Wang, J.; Taherbhoy, A.M.; Hunt, H.W.; Seyedin, S.N.; Miller, D.W., Miller, D.J.; Huang, D.T.; Schulman, B.A. Crystal structure of UBA2ufd-Ubc9: Insights into E1-E2 interactions in Sumo pathways (2010), PLoS ONE, 1, e15805.
[Chung 2013] Chung, E.; Cho, C.W.; So, H.A.; Kang, J.S.; Chung, Y.S.; Lee, J.H. Overexpression of VrUBC1, a mung bean E2 Ubiquitin-conjugating enzyme, enhances osmotic stress tolerance in Arabidopsis (2013), PLoS One, 8, e66056.
[Horikoshi 2013] Horikoshi, Y.; Habu, T.; Matsumoto, T. An E2 enzyme Ubc11 is required for ubiquitination of Slp1/Cdc20 and spindle checkpoint silencing in fission yeast (2013), Cell Cycle, 12, 961-971.
[Wang 2013] Wang, R.; Kaul, Z.; Ambardekar, C.; Yamamoto, T.G.; Kavdia, K.; Kodali, K.; High, A.A.; Kitagawa, R. HECT-E3 ligase ETC-1 regulates securin and cyclin B1 cytoplasmic abundance to promote timely anaphase during meiosis in C. elegans (2013), Development, 140, 2149-2159.
[Cohen 2015] Cohen, I.; Wiener, R.; Reiss, Y.; Ravid, T. Distinct activation of an E2 ubiquitin-conjugating enzyme by its cognate E3 ligases (2015), Proc. Natl. Acad. Sci. USA, 112, E625-E632.
[Williams 2013] Williams, C.; Van Den Berg, M.; Stanley, W.; Wilmanns, M.; Distel, B. A disulphide bond in the E2 enzyme Pex4p modulates ubiquitin-conjugating activity (2013), Sci. Rep., 3, 2212.
[Arcas 2013] Arcas, A.; Cases, I.; Rojas, A. Serine/threonine kinases and E2-ubiquitin conjugating enzymes in Planctomycetes: unexpected findings (2013), Antonie van Leeuwenhoek, 104, 509-520.
[Esparza-Araiza 2015] Esparza-Araiza, M.J.; Banuelos-Hernandez, B.; Argueello-Astorga, G.R.; Lara-Avila, J.P.; Goodwin, P.H.; Isordia-Jasso, M.I.; Castillo-Collazo, R.; Rougon-Cardoso, A.; Alpuche-Solis, A.G. Evaluation of a SUMO E2 conjugating enzyme involved in resistance to Clavibacter michiganensis subsp. michiganensis in Solanum peruvianum, through a tomato mottle virus VIGS assay (2015), Front. Plant Sci., 6, 1019.
[Gong 2016] Gong, M.; Wang, H.; Chen, M.; Bao, D.; Zhu, Q.; Tan, Q. A newly discovered ubiquitin-conjugating enzyme E2 correlated with the cryogenic autolysis of Volvariella volvacea (2016), Gene, 583, 58-63.
[Qi 2015] Qi, C.; Li, D.F.; Feng, L.; Hou, Y.; Sun, H.; Wang, D.C.; Liu, W. Biochemical and structural characterization of a novel ubiquitin-conjugating enzyme E2 from Agrocybe aegeria reveals Ube2w family-specific properties (2015), Sci. Rep., 5, 16056.
[Imura 2015] Imura, Y.; Molho, M.; Chuang, C.; Nagy, P.D. Cellular Ubc2/Rad6 E2 ubiquitin-conjugating enzyme facilitates tombusvirus replication in yeast and plants (2015), Virology, 484, 265-275.
[Gao 2017] Gao, Y.; Wang, Y.; Xin, H.; Li, S.; Liang, Z. Involvement of ubiquitin-conjugating enzyme (E2 gene family) in ripening process and response to cold and heat stress of Vitis vinifera (2017), Sci. Rep., 7, 13290 .
[Wang 2025] Wang, C.; Zhou, B.; Zhang, Y.; Zeng, L. Plant ubiquitin E2 enzymes UBC32, UBC33, and UBC34 are involved in ERAD and function in host stress tolerance (2025), BMC Plant Biol., 25, 412.
[Brillada 2023] Brillada, C.; Trujillo, M. Identification and characterization of physiological pairing of E2 ubiquitin-conjugating enzymes and E3 ubiquitin ligases (2023), Methods Mol. Biol., 2581, 13-29.
[Shukla 2023] Shukla, P.K.; Bissell, J.E.; Kumar, S.; Pokhrel, S.; Palani, S.; Radmall, K.S.; Obidi, O.; Parnell, T.J.; Brasch, J.; Shrieve, D.C.; Chandrasekharan, M.B. Structure and functional determinants of Rad6-Bre1 subunits in the histone H2B ubiquitin-conjugating complex (2023), Nucleic Acids Res., 51, 2117-2136.
[Du 2024] Du, X.; Hua, R.; He, X.; Hou, W.; Li, S.; Yang, A.; Yang, G. Echinococcus granulosus ubiquitin-conjugating enzymes (E2D2 and E2N) promote the formation of liver fibrosis in TGFbeta1-induced LX-2 cells (2024), Parasit. Vectors, 17, 190.
[Hunt 2025] Hunt, L.C.; Curley, M.; Nyamkondiwa, K.; Stephan, A.; Jiao, J.; Kavdia, K.; Pagala, V.R.; Peng, J.; Demontis, F. The ubiquitin-conjugating enzyme UBE2D maintains a youthful proteome and ensures protein quality control during aging by sustaining proteasome activity (2025), PLoS Biol., 23, e3002998.
[Jiao 2024] Jiao, A.L.; Sendinc, E.; Zee, B.M.; Wallner, F.; Shi, Y. An E2 ubiquitin-conjugating enzyme links diubiquitinated H2B to H3K27M oncohistone function (2024), Proc. Natl. Acad. Sci. USA, 121, e2416614121.